Glycocholic Acid
organism not stated, Comparative Toxicogenomics Database, MeSH D006000

Effects on cell and tissue processes:
- Glycocholic Acid results in decreased surfactant homeostasis (PMID 38518839)
